ALAS2 (aminolevulinate, delta-, synthase 2)
Signalling relations curated in SPIKE. Organism: Homo sapiens.

- Interacts with: GRB2 (Y2H) [PMID 18624398]; SUCLA2 (IP) [PMID 16189514]; UBA1 (IP) [PMID 16713569]; CAMSAP2 (IP) [PMID 16713569]